Caption: Palladium acetate-catalyzed mechanistic pathway.
Paper: Recent advances on the transition-metal-catalyzed synthesis of imidazopyridines: an updated coverage. Gagandeep Kour Reen, et al. Beilstein J Org Chem. 2019;15:1612-1704. PMC6664406, S148
Pathway figure: Palladium acetate-catalyzed mechanistic pathway
